Organism: Homo sapiens
Category: Signaling

Summary:
Map kinases transduce responses to extracellular signals by a variety of routes, and communicate with other pathways through extensive crosstalk networks. A closely studied Map kinase cascade originates with tyrosine kinase activation, and activation of Ras. Ras activates Raf, Raf activates the Map kinase kinases Mek1 and Mek2 and these kinases activate downstream Map kinases like Erk1 and Erk2. Erk1 and Erk2 in turn activate transgenes like p35 through the Map kinase activated transcription factor EGR-1. Mek1 plays a central role in many different Map kinase pathways. Factors that activate Mek1 include growth factors like NGF, cytokines, chemokines, and phorbol ester, resulting in cellular proliferation and survival. Mek1 activation may also play a role in differentiation in neuronal tissues. In cultured neuronal PC-12 cells, NGF induces neurite outgrowth via Mek1 and the map kinase pathway. Constitutive activation of Mek1 can transform cells and may play a role in cancer.The crucial role of Mek1 in a variety of pathways including cellular transformation suggests that the cell must tightly regulate its activity. Cdk5 is a kinase that regulates the activity of Mek1. Although Cdk5 is a member of the cyclin-dependent kinase gene family, the activity of Cdk5 does not appear to be regulated by cyclins, but is activated by association with p35. Cdk5 does not act as a checkpoint kinase to regulate cell cycle progression, but acts as a regulatory kinase involved in other post-mitotic processes such as neuronal activity such as neuronal migration during development and neurite outgrowth. Mice lacking Cdk5 exhibit defects in neuronal development. One target of Cdk5 is Mek1. Phosphorylation of Mek1 by Cdk5 represses Mek1 activity and blocks downstream cellular responses. The activation of p35 by Map kinase pathways followed by deactivation of Map kinase signaling by the Cdk5/p35 complex completes the loop of a feedback circuit to terminate Map kinase signaling.

Proteins:
Cyclin-dependent kinase 5 activator 1 (CDK5R1, Q15078); Dolichol phosphate-mannose biosynthesis regulatory protein (DPM2, O94777); Kallikrein-2 (KLK2, P20151); Beta-nerve growth factor (NGF, P01138); Tumor necrosis factor receptor superfamily member 16 (NGFR, P08138); GTPase HRas (HRAS, P01112); RAF proto-oncogene serine/threonine-protein kinase (RAF1, P04049); Dual specificity mitogen-activated protein kinase kinase 1 (MAP2K1, Q02750); Dual specificity mitogen-activated protein kinase kinase 2 (MAP2K2, P36507); Mitogen-activated protein kinase 3 (MAPK3, P27361); Mitogen-activated protein kinase 1 (MAPK1, P28482); Early growth response protein 1 (EGR1, P18146); Cyclin-dependent-like kinase 5 (CDK5, Q00535)

Compounds and other labels in the diagram:
Phosphate; Translocates

References:
PMID 11684694, PMID 17108320

Pathway: Phosphorylation of MEK1 by cdk5/p35 down regulates the MAP kinase pathway (PW120520)